# Atesidorsen sodium (USNA)
KEGG drug D11162

Properties
  Formula: C230H302N64O124P19S19. Na19
  Exact mass: 7576.7058
  Mol weight: 7581.80
  Type: Antisense oligonucleotide

Efficacy
  Growth hormone receptor antagonist

Targets
  GHR (mRNA)

Pathways of the targets
  Cytokine-cytokine receptor interaction (hsa04060)
  Neuroactive ligand-receptor interaction (hsa04080)

Classification
  Target-based classification of drugs > Cytokines and receptors > Cytokine receptors > CSF and other factor receptors > GHR

Cross-references
  CAS: 1826859-79-3
  PubChem: 376219086
